Ortholog: protein BUR2
KEGG ortholog K15563
Symbol: BUR2

[Functional classification]
* KEGG Orthology (KO) > Brite Hierarchies > Protein families: genetic information processing > Transcription machinery
* Transcription machinery > Eukaryotic type > RNA polymerase II system > Other transcription-related factors > BUR kinase complex

[Genes in model organisms]
* Saccharomyces cerevisiae (budding yeast): BUR2
* Schizosaccharomyces pombe (fission yeast): pch1

[References]
* Laribee RN et al. BUR kinase selectively regulates H3 K4 trimethylation and H2B ubiquitylation through recruitment of the PAF elongation complex. Curr Biol 15:1487-93 (2005) doi:10.1016/j.cub.2005.07.028
